Regulator: GHSR
Type: protein
Organism: Homo sapiens
Identifier: Q92847
Protein name: Growth hormone secretagogue receptor type 1

Targets:
GHSR up-regulates the activity of GNA11 by binding. PMID 35302493
GHSR up-regulates the activity of GNA12 by binding. PMID 35302493
GHSR up-regulates the activity of GNA13 by binding. PMID 35302493
GHSR up-regulates the activity of GNA14 by binding. PMID 31160049, PMID 35302493
GHSR up-regulates the activity of GNA15 by binding. PMID 35302493
GHSR up-regulates the activity of GNAI1 by binding. PMID 31160049, PMID 35302493
GHSR up-regulates the activity of GNAI2 by binding. PMID 35302493
GHSR up-regulates the activity of GNAI3 by binding. PMID 31160049
GHSR up-regulates the activity of GNAL by binding. PMID 31160049
GHSR up-regulates the activity of GNAO1 by binding. PMID 35302493, PMID 31160049
GHSR up-regulates the activity of GNAQ by binding. PMID 35302493, PMID 31160049
GHSR up-regulates the activity of GNAS by binding. PMID 31160049
GHSR up-regulates the activity of GNAZ by binding. PMID 31160049, PMID 35302493